MNXR178747: TRANS-RXNAVI-26433.ce.brachyexp.CPD-3782_CPD-3782

Reaction: alpha-cyclodextrin (MNXM740657) [side 1] = alpha-cyclodextrin (MNXM740657) [side 2]
Mass and charge balanced. Transport between compartments.

The same reaction in each source database:
- ModelSEED rxn29415 (TRANS-RXNAVI-26433.ce.brachyexp.CPD-3782_CPD-3782): a-cyclodextrin [outside] = a-cyclodextrin [inside]
